aleppo tannin
Mus musculus, Comparative Toxicogenomics Database, MeSH C519396

Interactions in context:
- aleppo tannin inhibits the reaction [3-chloroperbenzoic acid results in increased activity of ODC1 protein] (PMID 7653998)
